SEED subsystem: Trans-translation by stalled ribosomes

Subsystem under construction
Note that the "absence" of tmRNA in a number of genomes is not meaningful and is due for the large part to the fact that this RNA feature has not been called in a genome. Such omissions can't be corrected at the moment, since manual RNA editing is not supported currently in SEED.

Quoting (Keiler, 2007):
In bacteria, translating ribosomes frequently reach the end of an mRNA without terminating at a stop codon. In fact, translation of mRNAs that are truncated because of premature termination of transcription, partial degradation, or physical or chemical damage is an unavoidable consequence of co-transcriptional translation. These “nonstop” mRNAs lack translation termination signals, and there is no obvious way to release ribosomes when they reach the 30 end; ribosomes that have stalled at the end of an mRNA are stable in vitro. In vivo, stalled complexes are released so efficiently that the underlying mechanisms are just coming to light, although there are over 13 000 stalling events per cell in each generation (Moore and Sauer, 2005). Clearly, the cell needs to maintain a pool of active ribosomes for new translation, and the ribosomes would be rapidly titrated out of this pool if they could not be released from nonstop mRNAs. In addition, release of incomplete proteins can be toxic to the cell, clogging the chaperone and proteolysis pathways and generating detrimental activities. To combat these problems, all bacteria contain the transfer-messenger RNA (tmRNA) system for efficiently releasing stalled ribosomes and targeting incomplete proteins and mRNAs for degradation. tmRNA is not only universally conserved (Gueneau de Novoa et al., 2004), but is also one of the most abundant RNAs in the cell, and is important for normal physiology in many species.

The tmRNA tagging system tmRNA uses a unique structure to form a ribonucleoprotein complex and interact with stalled ribosomes. The 5-prime and 3-prime ends of tmRNA fold into a structure resembling alanyl-tRNA, and the 3-prime end is charged with alanine by alanyl-tRNA synthetase. However, tmRNA lacks an anticodon stem-loop and is significantly larger than a tRNA, and the remainder of the molecule contains an open reading frame encoding a short peptide tag. Similar to other small regulatory RNAs, there is little identity in tmRNA sequences from distantly related bacteria. However, the alanyl-tRNA-like structure is conserved and most sequences are predicted to contain three to four pseudo-knots. The encoded peptide tags vary in length from 8–35 residues. Most tag sequences begin with alanine and end with two alanine residues, but other positions are not widely conserved. tmRNA is bound by SmpB, a small protein that is required for tmRNA structure, stability, and interaction with the ribosome. Similar to tmRNA, SmpB is present in all known species of bacteria, and in all reported cases the phenotype of cells lacking SmpB is identical to those lacking tmRNA. Alanyl-tmRNA is also bound by EF–Tu in the same manner as a tRNA [11,12]. Other proteins co-purify with the tmRNA/SmpB/EF–Tu complex, but the functional significance of these interactions is unclear.

The model for tmRNA activity:
The alanyl- tmRNA/SmpB/EF–Tu complex enters the A site of ribosomes stalled at the end of an mRNA, acting like a tRNA. The nascent protein is transferred to alanyl-tmRNA, and the peptidyl-tmRNA-SmpB complex is translocated to the P site, placing the tag reading frame in the mRNA channel of the ribosome and releasing the damaged mRNA. Translation resumes on the tmRNA open reading frame and terminates at a stop codon, releasing the nascent protein with the tmRNA-encoded tag at its C-terminus. The efficient dissociation of ribosomes from tmRNA ensures that they can be rapidly recycled for productive translation. In addition to releasing the ribosome, tmRNA activity targets the nascent protein for degradation. The tmRNA-encoded peptide contains epitopes for proteases found in each compartment of the cell, ensuring that the tagged protein will be rapidly degraded if it is released into tagged protein will be rapidly degraded whether it is released into the cytoplasm, translocated into the membrane or exported to the periplasm…”


References

Keiler KC. Biology of trans-translation.Annu Rev Microbiol. 2008;62:133-51. Review.

Hayes CS, Keiler KC. Beyond ribosome rescue: tmRNA and co-translational processes. FEBS Lett. 2010 Jan 21;584(2):413-9. PMID: 19914241

Karzai AW, Sauer RT. 2001. Protein factors associated with the SsrA. SmpB tagging and ribosome rescue complex. Proc Natl Acad Sci USA, 98:3040-3044.

Moore SD, Sauer RT: Ribosome rescue: tmRNA tagging activity and capacity in Escherichia coli. Mol Microbiol 2005, 58:456-466.

Moore SD, Sauer RT. 2007. The tmRNA system for translational surveillance and ribosome rescue. Annu Rev Biochem, 76: doi: 10.1146/annurev.biochem.75.103004.142733.

Gueneau de Novoa P, Williams KP. 2004. The tmRNA website: reductive evolution of tmRNA in plastids and other endosymbionts. Nucleic Acids Res 2004, 32:D104-D108.

Literature:
Beyond ribosome rescue: tmRNA and co-translational processes. Hayes CS FEBS letters 2010 Jan 21, PMID 19914241
The tmRNA ribosome-rescue system. Janssen BD Advances in protein chemistry and structural biology 2012, PMID 22243584